# pdhA to pdhD operon

Organism: Bacillus subtilis 168
Source: SubtiWiki

Genes in order:
1. pdhA (BSU_14580): pyruvate dehydrogenase (E1 alpha subunit)
2. pdhB (BSU_14590): pyruvate dehydrogenase (E1 beta subunit)
3. pdhC (BSU_14600): pyruvate dehydrogenase (dihydrolipoamide acetyltransferase E2 subunit)
4. pdhD (BSU_14610): dihydrolipoamide dehydrogenase E3 subunit of both pyruvate dehydrogenase and 2-oxoglutarate dehydrogenase complexes

Sigma factor: sigA
Negative regulation: stringent response
